A human disease entry

Genes
NOG (noggin)

Pathways
TGF-beta signaling pathway (hsa04350)

The disease described above: Stapes ankylosis with broad thumb and toes
KEGG disease H00868
Category: Congenital malformation

This syndrome is characterized by conductive hearing loss due to congenital fixation of stapes, hyperopia, a hemicylindrical nose, broad thumbs and first toes. Noggin, the causative gene of several symphalangisms, has been implicated in the disease.

Classification
Human diseases in ICD-11 classification > 20 Developmental anomalies > Multiple developmental anomalies or syndromes > LD2F  Syndromes with multiple structural anomalies, without predominant body system involvement

Cross-references
ICD-11: LD2F.1Y
MeSH: C536943
OMIM: 184460

References
Hilhorst-Hofstee Y et al. The autosomal dominant syndrome with congenital stapes ankylosis, broad thumbs and hyperopia. Clin Dysmorphol 6:195-203 (1997) PMID:9220188
Brown DJ et al. Autosomal dominant stapes ankylosis with broad thumbs and toes, hyperopia, and skeletal anomalies is caused by heterozygous nonsense and frameshift mutations in NOG, the gene encoding noggin. Am J Hum Genet 71:618-24 (2002) doi:10.1086/342067
